Antibiotic biosynthesis in Pseudomonas fluorescens

Class: Antibiotic biosynthesis

Member: Phloroglucinol synthase, gene phlD, UniProt Q51725, EC 2.3.1.253
  3 malonyl-CoA + 3 H(+) = 1,3,5-trihydroxybenzene + 3 CO2 + 3 CoA [RHEA:50380]
  Function: Type III polyketide synthase that catalyzes the synthesis of phloroglucinol from three molecules of malonyl-CoA (By similarity). Required for the synthesis of the polyketide antibiotic 2,4-diacetylphloroglucinol (2,4-DAPG) (PubMed:10322017).
  Evidence for the pathway: experimental (PMID:10322017)
Member: Tryptophan 7-halogenase PrnA, gene prnA, UniProt P95480, EC 1.14.19.9
  L-tryptophan + FADH2 + chloride + O2 => 7-chloro-L-tryptophan + FAD + 2 H2O [RHEA:26494] PMID:33465708, PMID:9537395
  Evidence for the pathway: curator inference (PMID:9537395)
Member: Monodechloroaminopyrrolnitrin synthase PrnB, gene prnB, UniProt P95481, EC 1.14.19.-
  7-chloro-L-tryptophan + AH2 + O2 = monodechloroaminopyrrolnitrin + A + CO2 + 2 H2O [RHEA:50952] PMID:17924666, PMID:9537395
  Cofactors: heme b
Member: Monodechloroaminopyrrolnitrin halogenase PrnC, gene prnC, UniProt P95482, EC 1.14.14.-
  Function: Involved in the biosynthesis of the antifungal antibiotic pyrrolnitrin. Catalyzes the chlorination of monodechloroaminopyrrolnitrin (MDA) at the 3 position to form aminopyrrolnitrin (APRN).
Member: Aminopyrrolnitrin oxygenase PrnD, gene prnD, UniProt P95483, EC 1.14.13.-
  aminopyrrolnitrin + NADPH + 2 O2 + H(+) = pyrrolnitrin + NADP(+) + 2 H2O [RHEA:46136] PMID:16150698
  Cofactors: [2Fe-2S] cluster, Fe cation, FMN
